A compound

Properties
Formula: C12H18O4
Exact mass: 226.1205
Mol weight: 226.27

Classification
Pesticides > Obsolete pesticides > Others > Insect repellents

Name of this compound: Butopyronoxyl
KEGG compound C19142

Cross-references
CAS: 532-34-3
PubChem: 124489814
ChEBI: 82262
